Cofactor and Prosthetic Group Biosynthesis in Escherichia coli ETEC H10407 (part 2 of 2)
Subsystem of iETEC_1333, a genome-scale metabolic model of Escherichia coli ETEC H10407. It holds 227 reactions and 179 genes.

- 2 S-Adenosyl-L-methionine + Coproporphyrinogen III -> 2 CO2 + 2 5'-Deoxyadenosine + 2 L-Methionine + Protoporphyrinogen IX in the cytosol. Oxygen Independent coproporphyrinogen-III oxidase (EC 1.3.98.3, 1.3.99.22), encoded by ETEC_4136. Rhea 15425, 15427; KEGG R06895; MetaNetX MNXR96881.
- L-Glutamate + 2-Oxo-3-hydroxy-4-phosphobutanoate <-> 2-Oxoglutarate + O-Phospho-4-hydroxy-L-threonine in the cytosol. O-Phospho-4-hydroxy-L-threonine:2-oxoglutarate aminotransferase (EC 2.6.1.52), encoded by ETEC_0975. Rhea 16576, 16575; KEGG R05085; MetaNetX MNXR102169.
- 2-Oxoglutarate + H+ + Isochorismate -> 2-succinyl-5-enolpyruvyl-6-hydroxy-3-cyclohexene-1-carboxylate + CO2 in the cytosol. 2-succinyl-5-enolpyruvyl-6-hydroxy-3-cyclohexene-1-carboxylate synthase (EC 2.2.1.9), encoded by ETEC_2399. Rhea 25593, 25596; KEGG R08165; MetaNetX MNXR104329.
- 2-succinyl-5-enolpyruvyl-6-hydroxy-3-cyclohexene-1-carboxylate -> 2-Succinyl-6-hydroxy-2,4-cyclohexadiene-1-carboxylate + Pyruvate in the cytosol. 2-succinyl-6-hydroxy-2,4-cyclohexadiene 1-carboxylate synthase (EC 4.2.99.20), encoded by ETEC_2398. Rhea 25598, 25600; KEGG R08166; MetaNetX MNXR111742.
- 2-Succinyl-6-hydroxy-2,4-cyclohexadiene-1-carboxylate -> H2O + O-Succinylbenzoate in the cytosol. O-succinylbenzoate-CoA synthase (EC 4.2.1.113), encoded by ETEC_2396. Rhea 10196, 10199; KEGG R04031; MetaNetX MNXR108605.
- ATP + CoA + O-Succinylbenzoate -> AMP + Diphosphate + O-Succinylbenzoyl-CoA in the cytosol. O-succinylbenzoate-CoA ligase (EC 6.2.1.26), encoded by ETEC_2395. Rhea 17012, 17011; KEGG R04030; MetaNetX MNXR104612.
- H+ + O-Succinylbenzoyl-CoA -> 1,4-dihydroxy-2-napthoyl-CoA + H2O in the cytosol. 1,4-dihydroxy-2-napthoyl-CoA synthase, encoded by ETEC_2397. MetaNetX MNXR97412.
- 1,4-dihydroxy-2-napthoyl-CoA + H2O -> CoA + 1,4-Dihydroxy-2-naphthoate + H+ in the cytosol. 1,4-dihydroxy-2-napthoyl-CoA thioesterase, encoded by ETEC_0747. MetaNetX MNXR97413.
- O-Succinylbenzoyl-CoA -> CoA + 1,4-Dihydroxy-2-naphthoate in the cytosol. Naphthoate synthase (EC 4.1.3.36), encoded by ETEC_2397. Rhea 15526, 15528; KEGG R04150; MetaNetX MNXR102012.
- H2O + O-Phospho-4-hydroxy-L-threonine -> 4-Hydroxy-L-threonine + Phosphate in the cytosol. 4-Hydroxy-L-threonine synthase (EC 4.2.3.1), encoded by ETEC_0004. Rhea 30659, 30662; KEGG R05086; MetaNetX MNXR95024.
- 4-Hydroxy-L-threonine + ATP -> ADP + H+ + O-Phospho-4-hydroxy-L-threonine in the cytosol. 4-Hydroxy-L-threonine kinase (EC 2.7.1), encoded by ETEC_0003. Rhea 28788, 28790; MetaNetX MNXR95023.
- 5-amino-1-(5-phospho-D-ribosyl)imidazole + H2O + NAD+ -> 4-Amino-2-methyl-5-phosphomethylpyrimidine + 2 Formate + 3 H+ + NADH in the cytosol. 4-amino-2-methyl-5-phosphomethylpyrimidine synthetase, encoded by ETEC_4254. MetaNetX MNXR142626.
- 4-Amino-2-methyl-5-phosphomethylpyrimidine + ATP -> 2-Methyl-4-amino-5-hydroxymethylpyrimidine diphosphate + ADP in the cytosol. Phosphomethylpyrimidine kinase (EC 2.7.4.7), encoded by ETEC_2242. MetaNetX MNXR143305.
- 2-Methyl-4-amino-5-hydroxymethylpyrimidine diphosphate + H2O -> 4-Amino-2-methyl-5-phosphomethylpyrimidine + H+ + Phosphate in the cytosol. 2-Methyl-4-amino-5-hydroxymethylpyrimidine diphosphatase, encoded by ETEC_0499 or ETEC_1258. MetaNetX MNXR142616.
- L-Aspartate + H+ -> Beta-Alanine + CO2 in the cytosol. Aspartate 1-decarboxylase (EC 4.1.1.15, 4.1.1.11), encoded by ETEC_0127. Rhea 19500, 19499; KEGG R00489; MetaNetX MNXR96077.
- Beta-Alanine + ATP + (R)-Pantoate -> AMP + H+ + (R)-Pantothenate + Diphosphate in the cytosol. Pantothenate synthase (EC 6.3.2.1), encoded by panC. Rhea 10914, 10913; KEGG R02473; MetaNetX MNXR102345.
- ATP + (R)-Pantothenate -> D-4'-Phosphopantothenate + ADP + H+ in the cytosol. Pantothenate kinase (EC 2.7.1.33), encoded by ETEC_4238. Rhea 16376, 16375; KEGG R03018; MetaNetX MNXR103050.
- D-4'-Phosphopantothenate + CTP + L-Cysteine -> N-((R)-4-Phosphopantothenoyl)-L-cysteine + CMP + H+ + Diphosphate in the cytosol. Phosphopantothenate-cysteine ligase (EC 6.3.2.5), encoded by ETEC_3880. Rhea 19399, 19400; KEGG R04231; MetaNetX MNXR103119.
- N-((R)-4-Phosphopantothenoyl)-L-cysteine + H+ -> CO2 + Pantetheine 4'-phosphate in the cytosol. Phosphopantothenoylcysteine decarboxylase (EC 4.1.1.36), encoded by ETEC_3880. Rhea 16793, 16796; KEGG R03269; MetaNetX MNXR103098.
- ATP + H+ + Pantetheine 4'-phosphate -> Dephospho-CoA + Diphosphate in the cytosol. Pantetheine-phosphate adenylyltransferase (EC 2.7.7.3), encoded by ETEC_3875. Rhea 19803, 19802; KEGG R03035; MetaNetX MNXR95892.
- ATP + Dephospho-CoA -> ADP + CoA + H+ in the cytosol. Dephospho-CoA kinase (EC 2.7.1.24), encoded by ETEC_0100. Rhea 18248, 18245; KEGG R00130; MetaNetX MNXR97762.
- ATP + Dephospho-CoA -> 2'-(5''-triphosphoribosyl)-3'-dephospho-CoA + Adenine in the cytosol. Triphosphoribosyl-dephospho-CoA synthase (EC 2.4.2.52), encoded by ETEC_0642. Rhea 15119, 15117; KEGG R09675; MetaNetX MNXR104920.
- L-Aspartate + Ubiquinone-8 -> H+ + Iminoaspartate + Ubiquinol-8 in the cytosol. L-aspartate oxidase, encoded by ETEC_2787. Rhea 28685, 28686; MetaNetX MNXR96091.
- Dihydroxyacetone phosphate + Iminoaspartate -> 2 H2O + Phosphate + Quinolinate in the cytosol. Quinolinate synthase (EC 2.5.1.72), encoded by ETEC_0754. Rhea 25889, 25891; KEGG R04292; MetaNetX MNXR103400.
- 2 H+ + 5-Phospho-alpha-D-ribose 1-diphosphate + Quinolinate -> CO2 + Nicotinate D-ribonucleotide + Diphosphate in the cytosol. Nicotinate-nucleotide diphosphorylase (carboxylating) (EC 2.4.2.19), encoded by ETEC_0105. Rhea 12735, 12733; KEGG R03348; MetaNetX MNXR101980.
- 5,6-Dimethylbenzimidazole + Nicotinate D-ribonucleotide -> N1-(5-Phospho-alpha-D-ribosyl)-5,6-dimethylbenzimidazole + H+ + Nicotinate in the cytosol. Nicotinate-nucleotide dimethylbenzimidazole phosphoribosyltransferase (EC 2.4.2.21), encoded by ETEC_2101. Rhea 11196, 11197; KEGG R04148; MetaNetX MNXR101979.
- N1-(5-Phospho-alpha-D-ribosyl)-5,6-dimethylbenzimidazole + H2O -> Phosphate + N1-(alpha-D-ribosyl)-5,6-dimethylbenzimidazole in the cytosol. Alpha-ribazole 5-phosphate phosphatase (EC 3.1.3.73), encoded by ETEC_0666. Rhea 24457, 24456; KEGG R04594; MetaNetX MNXR104116.
- Adenosine-GDP-cobinamide + N1-(alpha-D-ribosyl)-5,6-dimethylbenzimidazole -> Adenosylcobalamin + GMP + H+ in the cytosol. Adenosylcobalamin 5'-phosphate synthase (EC 2.7.8.26), encoded by ETEC_2102. KEGG R05223; MetaNetX MNXR95469.
- ATP + Cob(I)alamin + H+ <-> Adenosylcobalamin + Inorganic triphosphate in the cytosol. Cob(I)alamin adenosyltransferase (EC 2.5.1.17), encoded by ETEC_1372. KEGG R01492; MetaNetX MNXR96476.
- ATP + Cobinamide + H+ <-> Adenosyl cobinamide + Inorganic triphosphate in the cytosol. Cobinamide adenyltransferase (EC 2.5.1.17), encoded by ETEC_1372. MetaNetX MNXR96465.
- Adenosyl cobinamide + ATP -> Adenosyl cobinamide phosphate + ADP + H+ in the cytosol. Adenosyl cobinamide kinase (EC 2.7.1.156), encoded by ETEC_2103. KEGG R05221; MetaNetX MNXR95465.
- Adenosyl cobinamide phosphate + GTP + H+ -> Adenosine-GDP-cobinamide + Diphosphate in the cytosol. Adenosyl cobinamide phosphate guanyltransferase (EC 2.7.7.62), encoded by ETEC_2103. Rhea 22712, 22715; KEGG R05222; MetaNetX MNXR95216.
- N1-(5-Phospho-alpha-D-ribosyl)-5,6-dimethylbenzimidazole + Adenosine-GDP-cobinamide -> Adenosylcobalamin-phosphate + GMP + H+ in the cytosol. Adenosylcobalamin phosphate synthase, encoded by ETEC_2102. MetaNetX MNXR95468.
- Adenosylcobalamin-phosphate [cytosol] + H2O [periplasm] -> Adenosylcobalamin [cytosol] + Phosphate [periplasm]. Adenosylcobalamin phosphate phosphatase, encoded by ETEC_0666. MetaNetX MNXR95467.
- ATP + H2O + Nicotinate + 5-Phospho-alpha-D-ribose 1-diphosphate -> ADP + Nicotinate D-ribonucleotide + Phosphate + Diphosphate in the cytosol. Nicotinic acid mononucleotide pyrophosphorylase (EC 6.3.4.21), encoded by ETEC_0999. Rhea 36164, 36163; KEGG R01724; MetaNetX MNXR101909.
- L-Aspartate + Menaquinone 8 -> H+ + Iminoaspartate + Menaquinol 8 in the cytosol. L-aspartate oxidase, encoded by ETEC_2787. Rhea 29192, 29193; MetaNetX MNXR96092.
- L-Aspartate + Fumarate -> H+ + Iminoaspartate + Succinate in the cytosol. L-aspartate oxidase (EC 1.5.99), encoded by ETEC_2787. Rhea 30043, 30045; MetaNetX MNXR96093.
- L-Aspartate + O2 -> Hydrogen peroxide + H+ + Iminoaspartate in the cytosol. L-aspartate oxidase (EC 1.4.3.16), encoded by ETEC_2787. Rhea 25879, 25878; KEGG R00481; MetaNetX MNXR96094.
- GTP + H2O -> Cyclic pyranopterin monophosphate + Diphosphate in the cytosol. Cyclic pyranopterin monophosphate synthase (EC 4.1.99.18), encoded by ETEC_0846 and ETEC_0848. MetaNetX MNXR142714.
- Chorismate -> 4-Hydroxybenzoate + Pyruvate in the cytosol. Chorismate pyruvate lyase (EC 4.1.3.40), encoded by ETEC_4294. Rhea 16508, 16505; KEGG R01302; MetaNetX MNXR96711.
- 2,3-dihydroxybenzoylserine + H2O -> 2,3-Dihydroxybenzoate + L-Serine in the cytosol. 2,3-dihydroxybenzoylserine hydrolase, no gene assigned. MetaNetX MNXR97370.
- 2,3-Dihydro-2,3-dihydroxybenzoate + NAD+ <-> 2,3-Dihydroxybenzoate + H+ + NADH in the cytosol. 2,3-dihydro-2,3-dihydroxybenzoate dehydrogenase (EC 1.3.1.28), encoded by ETEC_0626. Rhea 23826, 23827; KEGG R01505; MetaNetX MNXR97368.
- 2,3-Dihydroxybenzoate + ATP + H+ -> (2,3-Dihydroxybenzoyl)adenylate + Diphosphate in the cytosol. 2,3-dihydroxybenzoate adenylate synthase (EC 2.7.7.58), encoded by ETEC_0624. Rhea 20231, 20229; KEGG R01504; MetaNetX MNXR97369.
- 3 (2,3-Dihydroxybenzoyl)adenylate + 3 L-seryl-AMP -> 6 AMP + Enterochelin + 9 H+ in the cytosol. Enterochelin synthase, encoded by ETEC_0612. Rhea 28566, 28569; MetaNetX MNXR97933.
- ATP + H+ + L-Serine <-> Diphosphate + L-seryl-AMP in the cytosol. (L-seryl)adenylate synthase, encoded by ETEC_0616. Rhea 28571, 28573; MetaNetX MNXR104332.
- D-Ribulose 5-phosphate -> 3,4-dihydroxy-2-butanone 4-phosphate + Formate + H+ in the cytosol. 3,4-Dihydroxy-2-butanone-4-phosphate synthase (EC 4.1.99.12), encoded by ETEC_3313. KEGG R07281; MetaNetX MNXR97178.
- 4-(1-D-Ribitylamino)-5-aminouracil + 3,4-dihydroxy-2-butanone 4-phosphate -> 6,7-Dimethyl-8-(1-D-ribityl)lumazine + 2 H2O + Phosphate in the cytosol. Riboflavin synthase (EC 2.5.1.9, 2.5.1.78), encoded by ETEC_1697. KEGG R04457; MetaNetX MNXR97501.
- 2 6,7-Dimethyl-8-(1-D-ribityl)lumazine -> 4-(1-D-Ribitylamino)-5-aminouracil + Riboflavin in the cytosol. Riboflavin synthase (EC 2.5.1.9), encoded by ETEC_0468. Rhea 20773, 20774; KEGG R00066; MetaNetX MNXR103430.
- H+ + NADPH + Riboflavin -> NADP+ + Reduced riboflavin in the cytosol. Flavin reductase (EC 1.5.1.41, 1.5.1.30), encoded by ETEC_4119 or (ETEC_2956 and ETEC_2957). Rhea 19378, 19379; KEGG R05707; MetaNetX MNXR99601.
- H+ + NADH + Riboflavin -> NAD+ + Reduced riboflavin in the cytosol. Flavin reductase (NAD) (EC 1.5.1.41, 1.5.1.36), encoded by ETEC_4119. Rhea 31458, 31457; KEGG R09750; MetaNetX MNXR99602.
- ATP + Riboflavin -> ADP + FMN + H+ in the cytosol. Riboflavin kinase (EC 2.7.1.26), encoded by ETEC_0025. Rhea 14360, 14359; KEGG R00549; MetaNetX MNXR103429.
- ATP + FMN + H+ -> FAD + Diphosphate in the cytosol. FMN adenylyltransferase (EC 2.7.7.2), encoded by ETEC_0025. Rhea 17239, 17240; KEGG R00161; MetaNetX MNXR95501.
- FMN + H+ + NADH -> Reduced FMN + NAD+ in the cytosol. FMN reductase (EC 1.5.1.41, 1.5.1.42, 1.5.1.36, 1.5.1.39, 1.5.1.-), encoded by ETEC_1005 or ETEC_4119. Rhea 21620, 21622; KEGG R05705; MetaNetX MNXR99607.
- FMN + H+ + NADPH -> Reduced FMN + NADP+ in the cytosol. FMN reductase (EC 1.5.1.38, 1.5.1.39, 1.5.1.-), encoded by ETEC_4119 or ETEC_1005 or (ETEC_2956 and ETEC_2957). Rhea 21625, 50759; KEGG R05706; MetaNetX MNXR99597.
- D-Erythrose 4-phosphate + H2O + NAD+ <-> 4-Phospho-D-erythronate + 2 H+ + NADH in the cytosol. Erythrose 4-phosphate dehydrogenase (EC 1.2.1.72), encoded by ETEC_3119 or ETEC_1811. Rhea 12058, 12057; KEGG R01825; MetaNetX MNXR97842.
- 4-Phospho-D-erythronate + NAD+ <-> H+ + NADH + 2-Oxo-3-hydroxy-4-phosphobutanoate in the cytosol. Erythronate 4-phosphate (4per) dehydrogenase (EC 1.1.1.290), encoded by ETEC_2456. Rhea 18831, 18830; KEGG R04210; MetaNetX MNXR102495.
- FAD + H+ + NADH -> FADH2 + NAD+ in the cytosol. FAD reductase (EC 1.5.1.37, 1.5.1.36, 1.5.1.45), encoded by ETEC_4119. Rhea 30150, 30149; KEGG R09748; MetaNetX MNXR99215.
- FAD + H+ + NADPH -> FADH2 + NADP+ in the cytosol. FAD reductase (EC 1.5.1.45, 1.5.1.30), encoded by ETEC_2956 and ETEC_2957. Rhea 30154, 30151; KEGG R09520; MetaNetX MNXR99216.
- ATP + GDP -> AMP + H+ + Guanosine 3',5'-bis(diphosphate) in the cytosol. GDP diphosphokinase (EC 2.7.6.5), encoded by ETEC_2974 or ETEC_3891. Rhea 28098, 28101; MetaNetX MNXR100088.
- H2O + Guanosine 3',5'-bis(diphosphate) -> GDP + Diphosphate in the cytosol. Guanosine-3',5'-bis(diphosphate) 3'-diphosphatase (EC 3.1.7.2), encoded by ETEC_3891. Rhea 14254, 14255; KEGG R00336; MetaNetX MNXR103109.
- Reduced glutathione + H2O -> Cys Gly + L-Glutamate in the periplasm. Glutathione hydralase (periplasmic) (EC 3.4.19.13), encoded by ETEC_3693. Rhea 28809, 28808; KEGG R00494; MetaNetX MNXR100136.
- GTP + H2O -> 2-Amino-4-hydroxy-6-(erythro-1,2,3-trihydroxypropyl)dihydropteridine triphosphate + Formate + H+ in the cytosol. GTP cyclohydrolase I (EC 3.5.4.16), encoded by ETEC_2288. Rhea 17476, 17473; KEGG R00424; MetaNetX MNXR100453.
- 2-Amino-4-hydroxy-6-(erythro-1,2,3-trihydroxypropyl)dihydropteridine triphosphate + H2O -> Acetaldehyde + 6-carboxy-5,6,7,8-tetrahydropterin + H+ + Inorganic triphosphate in the cytosol. 6-carboxy-5,6,7,8-tetrahydropterin synthase (EC 4.1.2.50), encoded by ETEC_2958. Rhea 27969, 27968; KEGG R09959; MetaNetX MNXR95095.
- 6-carboxy-5,6,7,8-tetrahydropterin + H+ -> 7-deaza-7-carboxyguanine + Ammonium in the cytosol. 7-deaza-7-carboxyguanine synthase (EC 4.3.99.3), no gene assigned. Rhea 27974, 27976; KEGG R10002; MetaNetX MNXR96522.
- ATP + 7-deaza-7-carboxyguanine + Ammonium -> ADP + H2O + H+ + Phosphate + 7-cyano-7-carbaguanine in the cytosol. 7-cyano-7-carbaguanine synthase (EC 6.3.4.20), encoded by ETEC_0497. Rhea 27985, 27984; KEGG R09978; MetaNetX MNXR96492.
- 3 H+ + 2 NADPH + 7-cyano-7-carbaguanine -> 2 NADP+ + 7-aminomethyl-7-deazaguanine in the cytosol. 7-cyano-7-deazaguanine reductase (EC 1.7.1.13), encoded by ETEC_2984. Rhea 13410, 13411; KEGG R07605; MetaNetX MNXR96521.
- 2-Amino-4-hydroxy-6-(erythro-1,2,3-trihydroxypropyl)dihydropteridine triphosphate <-> Dihydromonapterin-triphosphate in the cytosol. Dihydroneopterin triphosphate 2'-epimerase (EC 5.1.99.), encoded by ETEC_2438. MetaNetX MNXR142300.
- 2-Amino-4-hydroxy-6-(erythro-1,2,3-trihydroxypropyl)dihydropteridine triphosphate + H2O -> Dihydroneopterin monophosphate + H+ + Diphosphate in the cytosol. Dihydroneopterin triphosphate pyrophosphatase (EC 3.6.1.67), encoded by ETEC_0097 or ETEC_1898. Rhea 25302, 25305; KEGG R04638; MetaNetX MNXR97680.
- Dihydroneopterin monophosphate + H2O -> Dihydroneopterin + Phosphate in the cytosol. Dihydroneopterin monophosphate dephosphorylase (EC 3.6.1.-), no gene assigned. Rhea 25308, 25309; KEGG R04621; MetaNetX MNXR126238.
- Dihydroneopterin <-> 6-hydroxymethyl dihydropterin + Glycolaldehyde in the cytosol. Dihydroneopterin aldolase reversible (EC 4.1.2.25), encoded by ETEC_3329. Rhea 10541, 10540; KEGG R03504; MetaNetX MNXR125603.
- 6-hydroxymethyl dihydropterin + ATP -> 6-hydroxymethyl-dihydropterin pyrophosphate + AMP + H+ in the cytosol. 6-hydroxymethyl-dihydropterin pyrophosphokinase (EC 2.7.6.3), encoded by ETEC_0138. Rhea 11413, 11412; KEGG R03503; MetaNetX MNXR100694.
- Dihydroneopterin <-> Dihydromonapterin in the cytosol. Dihydroneopterin epimerase, encoded by ETEC_3329. MetaNetX MNXR138236.
- Dihydromonapterin + H+ + NADPH -> NADP+ + Tetrahydromonapterin in the cytosol. Dihydromonapterin reductase, encoded by ETEC_1640. MetaNetX MNXR97405.
- GTP + 3 H2O -> 2,5-Diamino-6-(ribosylamino)-4-(3H)-pyrimidinone 5'-phosphate + Formate + 2 H+ + Diphosphate in the cytosol. GTP cyclohydrolase II (25drapp) (EC 3.5.4.25), encoded by ETEC_1381. Rhea 23707, 23705; KEGG R00425; MetaNetX MNXR100455.
- 2,5-Diamino-6-(ribosylamino)-4-(3H)-pyrimidinone 5'-phosphate + H2O + H+ -> 5-Amino-6-(5'-phosphoribosylamino)uracil + Ammonium in the cytosol. Diaminohydroxyphosphoribosylaminopryrimidine deaminase (25drapp) (EC 3.5.4.26), encoded by ETEC_0467. Rhea 21871, 21869; KEGG R03459; MetaNetX MNXR97435.
- 5-Amino-6-(5'-phosphoribosylamino)uracil + H+ + NADPH -> 5-Amino-6-(5'-phosphoribitylamino)uracil + NADP+ in the cytosol. 5-amino-6-(5-phosphoribosylamino)uracil reductase (EC 1.1.1.193), encoded by ETEC_0467. Rhea 17848, 17846; KEGG R03458; MetaNetX MNXR95898.
- 5-Amino-6-(5'-phosphoribitylamino)uracil + H2O -> 4-(1-D-Ribitylamino)-5-aminouracil + Phosphate in the cytosol. Pyrimidine phosphatase (EC 3.1.3.104, 3.1.3.-), no gene assigned. Rhea 25197, 25200; KEGG R07280; MetaNetX MNXR96145.
- ATP + GTP -> AMP + Guanosine 3'-diphosphate 5'-triphosphate + H+ in the cytosol. GTP diphosphokinase (EC 2.7.6.5), encoded by ETEC_2974. Rhea 22091, 22089; KEGG R00429; MetaNetX MNXR100457.
- Guanosine 3'-diphosphate 5'-triphosphate + H2O -> GTP + Diphosphate in the cytosol. Guanosine 3'-diphosphate 5'-triphosphate 3'-diphosphatase (EC 3.1.7.2), encoded by ETEC_3891. Rhea 33058, 33057; MetaNetX MNXR100094.
- Guanosine 3'-diphosphate 5'-triphosphate + H2O -> H+ + Phosphate + Guanosine 3',5'-bis(diphosphate) in the cytosol. Guanosine-5'-triphosphate,3'-diphosphate diphosphatase (EC 3.6.1.40, 3.6.1.11), encoded by ETEC_4061. Rhea 13074, 13073; KEGG R03409; MetaNetX MNXR100099.
- 4-Methyl-5-(2-hydroxyethyl)-thiazole + ATP -> 4-Methyl-5-(2-phosphoethyl)-thiazole + ADP + H+ in the cytosol. Hydroxyethylthiazole kinase (EC 2.7.1.50), encoded by ETEC_2243. Rhea 24213, 24215; KEGG R04448; MetaNetX MNXR100611.
- 4-Amino-5-hydroxymethyl-2-methylpyrimidine + ATP -> 4-Amino-2-methyl-5-phosphomethylpyrimidine + ADP + H+ in the cytosol. Hydroxymethylpyrimidine kinase (ATP) (EC 2.7.1.49), encoded by ETEC_2242 or ETEC_2531. MetaNetX MNXR143164.
- Chorismate <-> Isochorismate in the cytosol. Isochorismate synthase (EC 5.4.4.2), encoded by ETEC_2400. Rhea 18986, 18985; KEGG R01717; MetaNetX MNXR100784.
- H2O + Isochorismate -> 2,3-Dihydro-2,3-dihydroxybenzoate + Pyruvate in the cytosol. Isochorismatase (EC 3.3.2.1), encoded by ETEC_0625. Rhea 11112, 11115; KEGG R03037; MetaNetX MNXR100785.
- Chorismate -> Isochorismate in the cytosol. Isochorismate synthase (EC 5.4.4.2), encoded by ETEC_0623. Rhea 18986, 18985; KEGG R01717; MetaNetX MNXR100784.
- ATP + Lipoate -> Lipoyl-AMP + Diphosphate in the cytosol. Lipoate-ATP adenylate transferase (EC 6.3.1.20, 2.7.7.63), encoded by ETEC_4741. Rhea 12914, 12915; KEGG R07770; MetaNetX MNXR101081.
- Lipoyl-AMP -> AMP + Lipoate (protein bound) in the cytosol. Lipoyl-adenylate protein ligase, encoded by ETEC_4741. MetaNetX MNXR101080.
- H+ + Octanoyl-ACP (n-C8:0ACP) -> Acyl carrier protein + Octanoate (protein bound) in the cytosol. Lipoyl(octanoyl) transferase, encoded by ETEC_0658. MetaNetX MNXR101089.
- S-Adenosyl-L-methionine + Malonyl CoA -> S-Adenosyl-L-homocysteine + Malonyl-CoA methyl ester in the cytosol. Malonyl-CoA methyltransferase, encoded by ETEC_0842. Rhea 34900, 34899; MetaNetX MNXR101337.
- H+ + Malonyl-[acyl-carrier protein] + Malonyl-CoA methyl ester -> CO2 + CoA + 3-Oxo-glutaryl-[acyl-carrier protein] methyl ester in the cytosol. 3-Oxo-glutaryl-[ACP] methyl ester synthase, encoded by ETEC_1156. MetaNetX MNXR102161.
- H+ + NADPH + 3-Oxo-glutaryl-[acyl-carrier protein] methyl ester -> 3-Hydroxyglutaryl-[acyl-carrier protein] methyl ester + NADP+ in the cytosol. 3-Oxo-glutaryl-[ACP] methyl ester reductase, encoded by ETEC_1158. MetaNetX MNXR102160.
- 3-Hydroxyglutaryl-[acyl-carrier protein] methyl ester -> Enoylglutaryl-[acyl-carrier protein] methyl ester + H2O in the cytosol. 3-Oxo-glutaryl-[ACP] methyl ester dehydratase (EC 4.2.1.59), encoded by ETEC_0175. KEGG R10117; MetaNetX MNXR102159.
- Enoylglutaryl-[acyl-carrier protein] methyl ester + H+ + NADPH -> Glutaryl-[acyl-carrier protein] methyl ester + NADP+ in the cytosol. Enoylglutaryl-[ACP] methyl ester reductase (EC 1.3.1.10), encoded by ETEC_1392. KEGG R10118; MetaNetX MNXR97906.
- Glutaryl-[acyl-carrier protein] methyl ester + H+ + Malonyl-[acyl-carrier protein] -> Acyl carrier protein + CO2 + 3-Oxo-pimeloyl-[acyl-carrier protein] methyl ester in the cytosol. 3-Oxo-pimeloyl-[ACP] methyl ester synthase, encoded by ETEC_2459. MetaNetX MNXR102208.
- H+ + NADPH + 3-Oxo-pimeloyl-[acyl-carrier protein] methyl ester -> 3-Hydroxypimeloyl-[acyl-carrier protein] methyl ester + NADP+ in the cytosol. 3-Oxo-pimeloyl-[ACP] methyl ester reductase, encoded by ETEC_1158. MetaNetX MNXR102207.
- 3-Hydroxypimeloyl-[acyl-carrier protein] methyl ester -> Enoylpimeloyl-[acyl-carrier protein] methyl ester + H2O in the cytosol. 3-Oxo-pimeloyl-[ACP] methyl ester dehydratase (EC 4.2.1.59), encoded by ETEC_0175. KEGG R10121; MetaNetX MNXR102206.
- Enoylpimeloyl-[acyl-carrier protein] methyl ester + H+ + NADPH -> NADP+ + Pimeloyl-[acyl-carrier protein] methyl ester in the cytosol. Enoylpimeloyl-[ACP] methyl ester reductase (EC 1.3.1.10), encoded by ETEC_1392. KEGG R10122; MetaNetX MNXR97945.
- H2O + Pimeloyl-[acyl-carrier protein] methyl ester -> Methanol + Pimeloyl-[acyl-carrier protein] in the cytosol. Pimeloyl-[ACP] methyl ester esterase (EC 3.1.1.85), encoded by ETEC_3662. KEGG R09725; MetaNetX MNXR103041.
- 3-Methyl-2-oxobutanoate + H2O + 5,10-Methylenetetrahydrofolate -> 2-Dehydropantoate + 5,6,7,8-Tetrahydrofolate in the cytosol. 3-methyl-2-oxobutanoate hydroxymethyltransferase (EC 2.1.2.11), encoded by panB. Rhea 11824, 11827; KEGG R01226; MetaNetX MNXR101702.
- 2-Dehydropantoate + H+ + NADPH -> NADP+ + (R)-Pantoate in the cytosol. 2-dehydropantoate 2-reductase (EC 1.1.1.169), encoded by ETEC_0478 or ETEC_4057. Rhea 16233, 16234; KEGG R02472; MetaNetX MNXR97779.
- ATP + NAD+ -> ADP + H+ + NADP+ in the cytosol. NAD kinase (EC 2.7.1.23), encoded by ETEC_2821. Rhea 18631, 18632; KEGG R00104; MetaNetX MNXR101882.
- H2O + NAD+ -> ADPribose + H+ + Nicotinamide in the cytosol. NAD nucleosidase (EC 3.5.1.-, 3.2.2.5, 3.2.2.6), no gene assigned. Rhea 16304, 16302; KEGG R00102; MetaNetX MNXR101888.
- H2O + Nicotinamide -> Nicotinate + Ammonium in the cytosol. Nicotinamidase (EC 3.5.1.19), encoded by ETEC_1800. Rhea 14545, 14547; KEGG R01268; MetaNetX MNXR101977.
- H2O + NADP+ -> NAD+ + Phosphate in the cytosol. NADP phosphatase (EC 3.1.3.2, 3.1.3.-, 3.1.3.1), no gene assigned. Rhea 28050, 28052; KEGG R00118; MetaNetX MNXR101798.
- ATP + Deamino-NAD+ + Ammonium -> AMP + H+ + NAD+ + Diphosphate in the cytosol. NAD synthase (nh3) (EC 6.3.5.1, 6.3.1.5), encoded by ETEC_1772. Rhea 21188, 21190; KEGG R00189; MetaNetX MNXR101897.
- H2O + NAD+ -> AMP + 2 H+ + NMN in the cytosol. NAD diphosphatase (EC 3.6.1.22, 3.6.1.9), encoded by ETEC_4256 or ETEC_2524. Rhea 11802, 11800; KEGG R00103; MetaNetX MNXR101861.
- ATP + H+ + NMN -> NAD+ + Diphosphate in the cytosol. Nicotinamide-nucleotide adenylyltransferase (EC 2.7.7.18, 2.7.7.1), encoded by ETEC_4745 or ETEC_0667. Rhea 21361, 21362; KEGG R00137; MetaNetX MNXR95841.
- H2O + NMN -> Ammonium + Nicotinate D-ribonucleotide in the cytosol. Nicotinamide-nucleotide amidase (EC 3.5.1.42), no gene assigned. Rhea 12402, 12400; KEGG R02322; MetaNetX MNXR101969.
- H2O + NMN -> H+ + Nicotinamide + Alpha-D-Ribose 5-phosphate in the cytosol. NMN nucleosidase (EC 3.2.2.14), no gene assigned. MetaNetX MNXR101971.
- ATP + H+ + Octanoate (n-C8:0) -> AMP + Octanoate (protein bound) + Diphosphate in the cytosol. Octanoate non-lipoylated apo domain ligase, encoded by ETEC_4741. MetaNetX MNXR102155.
- S-Adenosyl-L-methionine + NADPH + L-Tyrosine -> P-Cresol + 5'-Deoxyadenosine + Dehydroglycine + H+ + L-Methionine + NADP+ in the cytosol. Tyrosine lyase (EC 4.1.99.19), encoded by ETEC_4250. Rhea 26361, 26363; MetaNetX MNXR104993.
- ATP + Thiamin -> ADP + H+ + Thiamin monophosphate in the cytosol. Thiamine kinase (EC 2.7.1.89), encoded by ETEC_1171. MetaNetX MNXR138875.
- D-biotin d-sulfoxide + H+ + NADH -> Biotin + H2O + NAD+ in the cytosol. Biotin sulfoxide reductase, encoded by ETEC_3795. Rhea 30534, 30532; MetaNetX MNXR96325.
- H2O + NMN -> Phosphate + N Ribosylnicotinamide in the extracellular space. Nmn hydrolysis (EC 3.1.3.5, 3.1.3.-), encoded by ETEC_2958. Rhea 30816, 30818; KEGG R02323; MetaNetX MNXR101970.
- ATP + N Ribosylnicotinamide -> ADP + H+ + NMN in the cytosol. Ribosylnicotinamide kinase (EC 2.7.1.22), encoded by ETEC_4745. Rhea 14018, 14017; KEGG R02324; MetaNetX MNXR104069.
- D-biotin d-sulfoxide + H+ + NADPH -> Biotin + H2O + NADP+ in the cytosol. Biotin sulfoxide reductase (EC 1.-.-.-), encoded by ETEC_3795. Rhea 30538, 30537; KEGG R10127; MetaNetX MNXR96326.